3-deoxy-D-manno-octulosonate biosynthesis in Ectopseudomonas mendocina (strain ymp) (Pseudomonas mendocina)

Class: Carbohydrate biosynthesis

Sub-pathway: 3-deoxy-D-manno-octulosonate from D-ribulose 5-phosphate
Step 2 of 3: 2-dehydro-3-deoxyphosphooctonate aldolase, gene kdsA (Pmen_3034), UniProt A4XWS2, EC 2.5.1.55
  D-arabinose 5-phosphate + phosphoenolpyruvate + H2O = 3-deoxy-alpha-D-manno-2-octulosonate-8-phosphate + phosphate [RHEA:14053]
  Location: Cytoplasm
  Evidence for the pathway: by sequence model
